uroporphyrinogen decarboxylase (EC 4.1.1.37): catalytic mechanism

Uroporphyrinogen decarboxylase (HemE) catalyses the fifth step in heme biosynthesis by converting uroporphyrinogen III to coproporphyrinogen III by decarboxylating the four acetate side chains of the substrate.
Reference protein: Uroporphyrinogen decarboxylase, UROD (P06132) of Homo sapiens (Human)
Reaction: 4 hydron (CHEBI:15378) + uroporphyrinogen III(8-) (CHEBI:57308) => coproporphyrinogen III(4-) (CHEBI:57309) + 4 carbon dioxide (CHEBI:16526)

Catalytic residues:
- Arg50 (Arg50 in PDB 1uro chain A, CATH 3.20.20.210): proton shuttle (general acid/base)
- Arg37 (Arg37 in PDB 1uro chain A, CATH 3.20.20.210): proton shuttle (general acid/base)
- Arg41 (Arg41 in PDB 1uro chain A, CATH 3.20.20.210): electrostatic stabiliser
- Asp86 (Asp86 in PDB 1uro chain A, CATH 3.20.20.210): enhance reactivity, modifies pKa, transition state stabiliser
- Tyr164 (Tyr164 in PDB 1uro chain A, CATH 3.20.20.210): electrostatic stabiliser

Mechanism proposal 1 (rating 3 of 3): The first step in the proposed mechanism is a proton transfer from an acid (Arg37) to the C2 centre of ring D. Computational studies suggest that this first step is rate limiting. The next step is the decarboxylation of the acetate moiety. The final catalytic step in the overall mechanism is regeneration of the protonated Arg37 residue by transfer of a proton from the substrate's --C2H2-- group to its neutral guanidino group with concurrent proton transfer from the guanidinium group of Arg50 to the C3′ centre of the substrate.
Step 1. 
References: Crystal Structure and Substrate Binding Modeling of the Uroporphyrinogen-III Decarboxylase from Nicotiana tabacum: IMPLICATIONS FOR THE CATALYTIC MECHANISM (PMID:11524417); Crystal structure of human uroporphyrinogen decarboxylase. (PMID:9564029); The first branching point in porphyrin biosynthesis: a systematic docking, molecular dynamics and quantum mechanical/molecular mechanical study of substrate binding and mechanism of uroporphyrinogen-III decarboxylase. (PMID:20941734); Structural basis for tetrapyrrole coordination by uroporphyrinogen decarboxylase. (PMID:14633982); Substrate shuttling between active sites of uroporphyrinogen decarboxylase is not required to generate coproporphyrinogen. (PMID:19362562); Crystal structure of uroporphyrinogen decarboxylase from Bacillus subtilis. (PMID:17122346); A tale of two acids: when arginine is a more appropriate acid than H3O+. (PMID:20553007)
